Adenosylcobyric acid (cpd03917) in ModelSEED biochemistry

formula C55H76CoN15O11, charge 0, mass 1182.0; SMILES CC1=C2[N]3[C@H]([C@H](CC(N)=O)[C@@]2(C)CCC(=O)[O-])[C@]2(C)[N+]4=C(C(C)=C5[N+]6=C(C=C7[N+](=C1[C@@H](CCC(N)=O)C7(C)C)[Co-2]364[CH2][C@H]1O[C@@H](n3cnc4c(N)ncnc43)[C@H](O)[C@@H]1O)[C@@H](CCC(N)=O)[C@]5(C)CC(N)=O)[C@@H](CCC(N)=O)[C@]2(C)CC(N)=O; InChIKey KYELSFIQKXKZKU-NQYRMHKHSA-N

Synonyms: Adenosyl cobyrinate hexaamide; adenosyl-cobyrate; adenosyl-cobyric acid; adenosylcob(III)yrate; adenosylcobyrate

KEGG C06507; MetaCyc CPD-691; ChEBI 58504; BiGG adcobhex

Formed in:
- 4 H2O + 4 ATP + 4 L-Glutamine + Adenosyl cobyrinate diamide => 4 ADP + 4 Phosphate + 4 L-Glutamate + 6 H+ + Adenosylcobyric acid (rxn03540, EC 6.3.5.10)
- H2O + Adenosyl cobinamide <=> Adenosylcobyric acid + 1-Aminopropan-2-ol (rxn20710, EC 3.5.1.90)
Consumed in:
- 1-Aminopropan-2-ol + Adenosylcobyric acid <=> H2O + Adenosyl cobinamide (rxn03541, EC 3.5.1.90)
- ATP + (R)-1-Aminopropan-2-yl phosphate + Adenosylcobyric acid <=> ADP + Phosphate + H+ + Adenosyl cobinamide phosphate (rxn04384, EC 6.3.1.10)
- ATP + 1-Aminopropan-2-ol + Adenosylcobyric acid <=> ADP + Phosphate + H+ + Adenosyl cobinamide (rxn05054, EC 6.3.1.10)
- ATP + Adenosylcobyric acid + 1-Aminopropan-2-ol <=> ADP + Phosphate + H+ + Adenosyl cobinamide (rxn19001, EC 6.3.1.10)
- Adenosylcobyric acid + (2R)-2-[adenine-3'-phospho]-(1-aminopropane) => H2O + H+ + Coalpha-[alpha-(adenin-7-yl)]-Cobeta-adenosylcobamide (rxn60056)